# caldariellaquinol:O2 oxidoreductase (H+-transporting)
KEGG reaction R10444

## Equation
2 Caldariellaquinol + Oxygen + n H+ <=> 2 Caldariellaquinone + 2 H2O + n H+

## Compounds
* H2O (C00001, H2O)
* Oxygen (C00007, O2)
* H+ (C00080, H)
* Caldariellaquinol (C20623, C39H68O2S2)
* Caldariellaquinone (C20624, C39H66O2S2)

## Substrate-product pairs
* Caldariellaquinol / Caldariellaquinone (RC00819)

## Enzymes
* caldariellaquinol oxidase (H+-transporting) (EC 7.1.1.4)

## Cross-references
* RHEA: 36834
